Curated chemical-gene interactions, Comparative Toxicogenomics Database
Organism: Simiiformes sp.

Effects on cell and tissue processes:
- the compound affects vasoconstriction, in Veins (PMID 3656788)

Compound: Xylazine (MeSH D014991)
